Equation: 2-hydroxy-1,4-benzoquinone + NADH + 2 H(+) = benzene-1,2,4-triol + NAD(+)
Participants:
- 2-hydroxy-1,4-benzoquinone [3,6-dioxocyclohexa-1,4-dien-1-olate]: CHEBI:58474; formula C6H3O3, charge -1; SMILES O=C1C=CC(=O)C([O-])=C1
- NADH [NADH(2−)]: CHEBI:57945; formula C21H27N7O14P2, charge -2; SMILES NC(=O)C1=CN([C@@H]2O[C@H](COP(=O)([O-])OP(=O)([O-])OC[C@H]3O[C@@H](n4cnc5c(N)ncnc54)[C@H](O)[C@@H]3O)[C@@H](O)[C@H]2O)C=CC1
- 2 x H(+) [hydron]: CHEBI:15378; formula H, charge 1; SMILES [H+]
- benzene-1,2,4-triol: CHEBI:16971; formula C6H6O3, charge 0; SMILES Oc1ccc(O)c(O)c1
- NAD(+) [NAD(1−)]: CHEBI:57540; formula C21H26N7O14P2, charge -1; SMILES NC(=O)c1ccc[n+]([C@@H]2O[C@H](COP(=O)([O-])OP(=O)([O-])OC[C@H]3O[C@@H](n4cnc5c(N)ncnc54)[C@H](O)[C@@H]3O)[C@@H](O)[C@H]2O)c1
Reaction SMILES (left to right): O=C1C=CC(=O)C([O-])=C1.NC(=O)C1=CN([C@@H]2O[C@H](COP(=O)([O-])OP(=O)([O-])OC[C@H]3O[C@@H](N4C=NC5=C4N=CN=C5N)[C@H](O)[C@@H]3O)[C@@H](O)[C@H]2O)C=CC1.[H+].[H+]>>OC1=CC(O)=C(O)C=C1.NC(=O)C1=CC=C[N+]([C@@H]2O[C@H](COP(=O)([O-])OP(=O)([O-])OC[C@H]3O[C@@H](N4C=NC5=C4N=CN=C5N)[C@H](O)[C@@H]3O)[C@@H](O)[C@H]2O)=C1
Status: approved, chemically balanced.

Enzymes curated in Swiss-Prot (1 proteins, 1 organisms):
- Burkholderia sp: (D3KVM6; experimental; PMID:20480210)

Literature: PMID:19218392, PMID:9721310, PMID:20480210

Enzyme classification: EC 1.6.5.7, 2-hydroxy-1,4-benzoquinone reductase
Gene Ontology function: GO:0050625 2-hydroxy-1,4-benzoquinone reductase (NADH) activity
Cross-references: MetaCyc 1.6.5.7-RXN; KEGG R05399
Rhea entry RHEA:12428.
